EC 2.7.1.105: 6-phosphofructo-2-kinase (BRENDA) (part 3 of 11)
Reaction: ATP + beta-D-fructose 6-phosphate = ADP + beta-D-fructose 2,6-bisphosphate

Substrates and products (continued):
- ATP + beta-D-fructose 6-phosphate -> ADP + beta-D-fructose 2,6-bisphosphate (site-directed mutant study and inhibition kinetics suggest that the reaction will be catalyzed most efficiently by the protein when the substrates bind to the active pocket in an ordered manner in which ATP binds first); Rattus norvegicus [Kim 2007]
- ATP + beta-D-fructose 6-phosphate -> ADP + beta-D-fructose 2,6-bisphosphate (sugar phosphate specificity); Rattus norvegicus [Pilkis 1985]
- ATP + beta-D-fructose 6-phosphate -> ADP + beta-D-fructose 2,6-bisphosphate (transfers gamma-phosphoryl group of ATP to hydroxyl group at C-2 of fructose 6-phosphate); Rattus norvegicus [Van Schaftingen 1981a, El-Maghrabi 1981]
- ATP + beta-D-fructose 6-phosphate -> ADP + beta-D-fructose 2,6-bisphosphate (transgene causes changes in cardiac metabolite concentrations, increased glycolysis, reduced palmitate oxidation, protection from hypoxia); Mus musculus [Wang 2008]
- ATP + beta-D-fructose 6-phosphate <=> ADP + beta-D-fructose 2,6-bisphosphate; Gallus gallus, Columba sp., Solanum tuberosum, Rattus norvegicus, Bos taurus, Escherichia coli, Mus musculus, Arabidopsis thaliana, Sparus aurata, Spinacia oleracea [Van Schaftingen 1986, Draborg 1999, Sakurai 1996, Sakata 1991, El-Maghrabi 1982, Sakakibara 1984, Kitajima 1984, Sakakibara 1985, Kountz 1986, Lively 1988, Rider 1985, Sakata 1990, Rider 1992, Kitamura 1988, Ventura 1992, Lange 1993, Rider 1987a, Li 1993, Rider 1989, Rider 1987b, Kurland 2000, Hasemann 1996, Watanabe 1996, Mizuguchi 1997, Tominaga 1997]
- ATP + beta-D-fructose 6-phosphate <=> ADP + beta-D-fructose 2,6-bisphosphate; further papers [Yuen 1999, Sakakibara 1999, Harada 1997, Villadsen 2001, Zhu 2001, Garcia de Frutos 1995, Bruni 1999, Goldstein 2002, Markham 2002]
- ATP + beta-D-fructose 6-phosphate <=> ADP + beta-D-fructose 2,6-bisphosphate (product: via phosphorylenzyme intermediate); Rattus norvegicus, Bos taurus, Sparus aurata [Pilkis 1984, Kitamura 1989, Kountz 1985, García de Frutos 1994]
- ATP + D-fructose 6-phosphate -> ADP + D-fructose 2,6-bisphosphate; Escherichia coli [Parducci 2006]
- ATP + D-psicose 6-phosphate -> ?; Rattus norvegicus [Pilkis 1985]
- ATP + D-tagatose 6-phosphate -> ?; Rattus norvegicus [Pilkis 1985]
- ATP + L-sorbose 6-phosphate -> ?; Rattus norvegicus [Pilkis 1985]
- GTP + beta-D-fructose 6-phosphate -> GDP + beta-D-fructose 2,6-bisphosphate (less effective than ATP); Rattus norvegicus [El-Maghrabi 1981]
- MgATP2- + beta-D-fructose 6-phosphate -> ?; Gallus gallus, Columba sp., Rattus norvegicus, Bos taurus, Saccharomyces cerevisiae, Escherichia coli [Van Schaftingen 1986, Van Schaftingen 1981a, El-Maghrabi 1981, Pilkis 1984, Kountz 1985, Yamashoji 1984, Baez 2003, Caniuguir 2005, Parducci 2006]
- MgATP2- + beta-D-fructose 6-phosphate -> ? (analysis of MgATP-induced tetramer formation); Escherichia coli [Baez 2008]

Cofactors:
- AMP; Rattus norvegicus, Bos taurus, Columba sp. [Van Schaftingen 1981a, Rider 1987a]
- AMP (activation, 0.025 mM); Rattus norvegicus, Saccharomyces cerevisiae, Spinacia oleracea [Laloux 1985]
- ATP; Homo sapiens, Rattus norvegicus, Trypanosoma brucei, Xenopus laevis, Mus musculus [Manes 2005, Payne 2005, Chevalier 2005, Brooke 2014, Pegoraro 2013, Novellasdemunt 2013, Chesney 2014, Cullen 2014, Ros 2013, Klarer 2014, Yalcin 2014, Li 2013, Clem 2013, Mehrotra 2013, Strohecker 2015, Wang 2013, Minchenko 2013]
- ATP (as MgATP2-); Escherichia coli [Baez 2003, Caniuguir 2005]
- ATP (binding site of isozyme Tb1, overview); Trypanosoma brucei [Chevalier 2005]
- GMP (activation); Rattus norvegicus [Laloux 1985]
- IMP (activation); Rattus norvegicus [Laloux 1985]

Metals and ions:
- AsO43- (activation); Rattus norvegicus [Kountz 1986]
- AsO43- (can replace phosphate); Rattus norvegicus [Laloux 1985]
- AsO43- (requirement); Rattus norvegicus [Laloux 1985]
- Mg2+; Saccharomyces cerevisiae, Spinacia oleracea, Rattus norvegicus, Bos taurus, Columba sp., Aspergillus niger, Homo sapiens, Trypanosoma brucei [Francois 1988, Walker 1987a, Kretschmer 1987, El-Maghrabi 1986, Laloux 1985, Van Schaftingen 1981b, Kitamura 1989, Rider 1987a, Bedri 1989, Larondelle 1986, Walker 1987b, Harmsen 1992, Yamashoji 1984, Aragón 1987, Rider 1987b, Zhu 2001, Manes 2005, Payne 2005, Chevalier 2005]
- Mg2+ (K51 is essential for binding of Mg(mantATP)); Rattus norvegicus [Mizuguchi 1997]
- Mg2+ (MgATP2); Rattus norvegicus, Bos taurus, Gallus gallus [Loiseau 1987, Van Schaftingen 1981a, El-Maghrabi 1981, Pilkis 1984, Kitajima 1984, Martín-Sanz 1992, Rider 1985, Kountz 1985, Rider 1989]
- Mg2+ (MgGTP2); Rattus norvegicus [El-Maghrabi 1981]
- Mg2+ (as MgATP2-); Escherichia coli [Baez 2003, Caniuguir 2005]
- Mg2+ (inhibition); Gallus gallus [Li 1993]
- Mg2+ (inhibition of enzyme at 2 mM, but no effect on activation by ATP); Gallus gallus [Zhu 2001]
- Mg2+ (required); Homo sapiens, Xenopus laevis, Rattus norvegicus, Mus musculus [Brooke 2014, Pegoraro 2013, Novellasdemunt 2013, Chesney 2014, Cullen 2014, Ros 2013, Li 2013, Clem 2013, Strohecker 2015, Minchenko 2013]
- Mg2+ (required for activity); Escherichia coli [Baez 2008]
- Mg2+ (required for activity, MgATP is the active substrate); Escherichia coli [Cabrera 2008]
- Mg2+ (requirement of a Mg2+ ion, besides the one present in the metal-nucleotide complex, for catalysis in the wild-type enzyme); Escherichia coli [Parducci 2006]
- phosphate; Gallus gallus, Columba sp., Rattus norvegicus, Bos taurus, Homo sapiens, Saccharomyces cerevisiae, Arabidopsis thaliana [Van Schaftingen 1986, Kountz 1985, Lange 1993, Rider 1987a, Yamashoji 1984, Villadsen 2001]
- phosphate (activation); Rattus norvegicus, Spinacia oleracea [Loiseau 1987, Van Schaftingen 1981a, Pilkis 1984, Kountz 1986, Van Schaftingen 1981b, Larondelle 1986, Markham 2002]
- phosphate (liver enzyme); Rattus norvegicus [Rider 1987a]
- phosphate (requirement); Saccharomyces cerevisiae, Rattus norvegicus, Spinacia oleracea, Mytilus galloprovincialis, Aspergillus niger [Francois 1988, Laloux 1985, Vásquez-Illanes 1992, Harmsen 1992]

Activators (+):
- amino acids increase beta-D-fructose 2,6-bisphosphate concentration in HeLa and in MCF-7 human cells, molecular mechanisms involved differ from those observed with insulin. Only essential amino acids without glutamine are required to activate the PI3K/mTORC2 and p38/MAPKAPK-2 pathways and to increase the beta-D-fructose 2,6-bisphosphate concentration. The observed effects in signaling and metabolism are produced by a mixture of essential amino acids; Homo sapiens [Novellasdemunt 2013]
- amino acids increase beta-D-fructose 2,6-bisphosphate concentration in primary cardiomyocytes, molecular mechanisms involved differ from those observed with insulin. Only essential amino acids without glutamine are required to activate the PI3K/mTORC2 and p38/MAPKAPK-2 pathways and to increase the beta-D-fructose 2,6-bisphosphate concentration. The observed effects in signaling and metabolism are produced by a mixture of essential amino acids; Rattus norvegicus [Novellasdemunt 2013]
- one enzyme form is activated dramatically as result of modification by MgATP during preincubation; Spinacia oleracea [Walker 1987a]
- ATP (the binding of ATP to the fructose 2,6-bisphosphatase domain of chicken liver 6-phosphofructo-2-kinase/fructose 2,6-bisphosphatase leads to activation of enzyme, but no activation of rat liver enzyme); Gallus gallus, Rattus norvegicus [Zhu 2001]
- glucose (inhibition by N-bromoacetylethanolamine); Rattus norvegicus [Harada 1997]
- Insulin (activation of transfected heart enzyme in human embryonic kidney 293 cells by inducing the phosphorylation of Ser466 and Ser483, activation is mediated by 3-phosphoinositide-dependent kinase-1, protein kinase B is in vivo not essential, activation is sensitive to LY294002 and wortmannin and insensitive to rapaycin and PD98059); Bos taurus [Bertrand 1999]
- Insulin (stimulates glycolysis in the heart by increasing glucose transport and activating H-PFK2 by phosphorylating Ser466 and Ser483 through protein kinase B within the C-terminal regulatory domain. Phosphorylation of Ser466 or Thr475 by protein kinase C does not change the enzyme activity. Phosphorylation at Ser84 possibly counteracts the effects of phosphorylation at the activating C-terminal sites); Homo sapiens [Ros 2013]
- iodoacetamide; Rattus norvegicus [Martín-Sanz 1992]
- iodoacetamide (activation, kidney and liver, not heart or testis enzyme); Rattus norvegicus [El-Maghrabi 1986]
- pyruvate; Arabidopsis thaliana [Villadsen 2001]

Inhibitors (-):
- enzyme is not affected by protein kinase C; Trypanosoma brucei [Chevalier 2005]
- enzyme structure-activity relationships, screening of a small-molecule library, and design and synthesis of 5-triazolo-2-arylpyridazinone analogus inhibitors, molecular docking using the X-ray structure for human PFKFB3, PDB ID 2AXN, overview; Homo sapiens [Brooke 2014]
- kinetic of phosphorylation by cAMP-dependent protein kinase; Rattus norvegicus [Goldstein 2002]
- loss of phosphorylation-dependent reduction of enzyme by deletion of the N-terminal residues of enzyme. The deletion of 7 N-terminal amino acids causes a 75% decrease in activity; phosphorylation site: Ser-32; Rattus norvegicus [Kurland 2000]
- no inhibition by lactate, glyceraldehyde 3-phosphate, beta-D-fructose 1,6-bisphosphate; Sparus aurata [García de Frutos 1994]
- no inhibition by phosphorylation with Ca2+/calmodulin dependent protein kinase; no inhibition by protein kinase C; Pelophylax lessonae [Pyko 1993]
- no inhibition by protein kinase C; phosphorylation by cAMP-dependent protein kinase causes inactivation of liver enzyme; Columba sp. [Rider 1987a]
- no inhibition by protein kinase C; phosphorylation by cAMP-dependent protein kinase causes inactivation of liver enzyme; rat liver enzyme is inhibited by phosphorylation by cAMP-dependent protein kinase but not rat kidney, testis and skeletal muscle enzyme and bovine and rat heart enzyme; Bos taurus, Rattus norvegicus [Rider 1987a]
- no inhibition by protein kinase C; phosphorylation by cAMP-dependent protein kinase, but no inhibition; Aspergillus niger [Harmsen 1992]
- not inhibited by up to 0.75 mM 3-(3-pyridinyl)-1-(4-pyridinyl)-2-propen-1-one; Homo sapiens [Emini Veseli 2020]
- not: cAMP or protein kinase alone; phosphorylation at pH 6.6, not at pH 8; phosphorylation by cAMP-dependent protein kinase causes inactivation of liver enzyme; Rattus norvegicus [Van Schaftingen 1981b]
- phosphorylation at lower pH-values; phosphorylation by cAMP-dependent protein kinase causes inactivation of liver enzyme; Rattus norvegicus [Laloux 1985]
- phosphorylation by cAMP-dependent protein kinase causes 35% inactivation of isozyme L of adipose tissue, not isozyme M; Rattus norvegicus [Bruni 1999]
- phosphorylation by cAMP-dependent protein kinase causes 80% decrease in activity of the liver cells but not of hepatoma cells; phosphorylation by cAMP-dependent protein kinase causes inactivation of liver enzyme; Rattus norvegicus [Loiseau 1987]
- phosphorylation by cAMP-dependent protein kinase causes inactivation; Escherichia coli [Kurland 2000]
- phosphorylation by cAMP-dependent protein kinase causes inactivation of liver enzyme; Bos taurus, Columba sp., Gallus gallus, Rattus norvegicus [El-Maghrabi 1986, Van Schaftingen 1986, El-Maghrabi 1982, Sakakibara 1984, Zhu 2001]
- phosphorylation by cAMP-dependent protein kinase causes inactivation of liver enzyme, not skeletal muscle enzyme; Sparus aurata [Garcia de Frutos 1995]
- phosphorylation by cAMP-dependent protein kinase causes inactivation of liver enzyme; phosphorylation by cAMP-dependent protein kinase causes inactivation of liver enzyme, not of heart and skeletal muscle enzyme; Rattus norvegicus [Rider 1987b]
- phosphorylation by cAMP-dependent protein kinase causes inactivation of liver enzyme; phosphorylation by cAMP-dependent protein kinase causes inactivation of liver enzyme, not of kidney, testis and heart enzyme; Rattus norvegicus [El-Maghrabi 1986]
- phosphorylation by cAMP-dependent protein kinase causes inactivation of liver enzyme; phosphorylation by cAMP-dependent protein kinase of liver enzyme, not of skeletal muscle enzyme, since the phosphorylation site target Ser-32 of the liver isozyme is replaced by Ala in the muscle isozyme; Rattus norvegicus [Kitamura 1989]
- phosphorylation by cAMP-dependent protein kinase causes inactivation of liver enzyme; phosphorylation of foetal liver enzyme by protein kinase C, but no effect on adult liver cells; Rattus norvegicus [Martín-Sanz 1992]
- phosphorylation by cAMP-dependent protein kinase causes inactivation of liver enzyme; rat liver enzyme is inhibited by phosphorylation by cAMP-dependent protein kinase, but not rat skeletal muscle, bovine and rat heart enzyme; Bos taurus, Rattus norvegicus [Rider 1985]
- phosphorylation by cAMP-dependent protein kinase, but no inhibition; Ricinus communis [Larondelle 1986]
- phosphorylation site: Ser-32; Rattus norvegicus, Homo sapiens [Lively 1988, Lee 2003]
- synthesis and screening of 3PO inhibitor derivatives for inhibitory potency against isozyme PFKFB3, overview. 1-(4-pyridinyl)-3-(2-quinolinyl)-2-propen-1-one displays improved pharmacokinetic properties relative to 3-(3-pyridinyl)-1-(4-pyridinyl)-2-propen-1-one; Homo sapiens [Clem 2013]
- the islet enzyme lacks protein kinase A and C phosphorylation sites; Rattus norvegicus [Sakurai 1996]
- (2E)-1-(pyridin-4-yl)-3-(quinolin-2-yl)prop-2-en-1-one; Homo sapiens [Brooke 2014]
- (2E)-3-(pyridin-3-yl)-1-(pyridin-4-yl)prop-2-en-1-one; Homo sapiens [Brooke 2014]
- 1-(3-pyridinyl)-3-(2-quinolinyl)-2-propen-1-one; Homo sapiens [Lea 2016, Yi 2019]
- 1-(4-pyridinyl)-3-(2-quinolinyl)-2-propen-1-one; Homo sapiens [Lea 2016]
- 1-(4-pyridinyl)-3-(2-quinolinyl)-2-propen-1-one (the inhibitor causes a rapid induction of apoptosis in transformed cells, has adequate pharmacokinetic properties, suppresses the glucose uptake and growth of Lewis lung carcinomas in syngeneic mice and yields anti-tumor effects in three human xenograft models of cancer in athymic mice that are comparable to FDA-approved chemotherapeutic agents); Homo sapiens [Clem 2013]
- 2,5-anhydro-D-mannitol 6-phosphate; Rattus norvegicus [Pilkis 1985]
- 2-((5-bromo-6-oxo-1-phenyl-1,6-dihydropyridazin-4-yl)amino)acetamide; Homo sapiens [Brooke 2014]
- 2-(2-bromoacetamido)ethyl phosphate (an irreversible inhibitor of PFK-2 in several cancer cell lines); Homo sapiens [Ros 2013]
- 2-(5-bromo-6-oxo-1-phenyl-1,6-dihydropyridazin-4-yl)-1,2,3,4-tetrahydroisoquinoline-5-carbonitrile; Homo sapiens [Brooke 2014]
- 2-hydroxy-4-[(naphthalen-1-ylsulfonyl)amino]benzoic acid; Homo sapiens [Brooke 2014]
- 3-(3-pyridinyl)-1-(4-pyridinyl)-2-propen-1-one; Homo sapiens [Ros 2013, Klarer 2014, Yi 2019]
- 3-(3-pyridinyl)-1-(4-pyridinyl)-2-propen-1-one ((3PO), small-molecule inhibitor, mixed inhibition mechanism, both competitive and uncompetitive inhibition, suppresses glycolytic flux and is cytostatic to neoplastic cells, inhibits activity of recombinantly expressed PFKFB3); Homo sapiens [Clem 2008]
- 3-(3-pyridinyl)-1-(4-pyridinyl)-2-propen-1-one (3PO, a weak competitive inhibitor of PFKFB3, reduces the glucose metabolism and proliferation of cancer cells); Homo sapiens [Clem 2013]
- 3-(3-pyridinyl)-1-(4-pyridinyl)-2-propen-1-one (the PFKFB3 inhibitor, 3PO, increases p27 protein in Lewis lung carcinoma cells in vitro and in vivo); Homo sapiens [Yalcin 2014]
- 3-phosphoglycerate; Spinacia oleracea [Markham 2002]
- 3H-benzo[e]indol-2-yl(pyridin-4-yl)methanone; Homo sapiens [Brooke 2014]
- 4-(4-(4-acetyl-5-methyl-1H-1,2,3-triazol-1-yl)-5-bromo-6-oxopyridazin-1(6H)-yl)benzonitrile; Homo sapiens [Brooke 2014]
- 4-bromo-2-phenyl-5-(((tetrahydrofuran-2-yl)methyl)amino)pyridazin-3(2H)-one; Homo sapiens [Brooke 2014]
- 4-bromo-2-phenyl-5-(2-oxa-6-azaspiro[3.3]heptan-6-yl)pyridazin-3(2H)-one; Homo sapiens [Brooke 2014]
- 4-bromo-5-morpholino-2-phenylpyridazin-3(2H)-one; Homo sapiens [Brooke 2014]
- 5,6,7,8-tetrahydroxy-2-(4-hydroxyphenyl)-4H-chromen-4-one; Homo sapiens [Brooke 2014]
- 5,6,7,8-tetrahydroxy-2-(4-hydroxyphenyl)chromen-4-one; Homo sapiens [Yi 2019]
- 5-(4-acetyl-5-methyl-1H-1,2,3-triazol-1-yl)-2-benzyl-4-bromopyridazin-3(2H)-one; Homo sapiens [Brooke 2014]
- 5-(4-acetyl-5-methyl-1H-1,2,3-triazol-1-yl)-2-benzylpyridazin-3(2H)-one; Homo sapiens [Brooke 2014]
- 5-(4-acetyl-5-methyl-1H-1,2,3-triazol-1-yl)-4-bromo-2-(3-phenylpropyl)pyridazin-3(2H)-one; Homo sapiens [Brooke 2014]
- 5-(4-acetyl-5-methyl-1H-1,2,3-triazol-1-yl)-4-bromo-2-(4-((2-(dimethylamino)ethyl)-amino)benzyl)pyridazin-3(2H)-one; Homo sapiens [Brooke 2014]
- 5-(4-acetyl-5-methyl-1H-1,2,3-triazol-1-yl)-4-bromo-2-(4-(trifluoromethoxy)phenyl)-pyridazin-3(2H)-one; Homo sapiens [Brooke 2014]
- 5-(4-acetyl-5-methyl-1H-1,2,3-triazol-1-yl)-4-bromo-2-(4-chlorophenyl)pyridazin-3(2H)-one; Homo sapiens [Brooke 2014]

References:
[Francois 1988] Francois, J.; Van Schaftingen, E.; Hers, H.G. Characterization of phosphofructokinase 2 and of enzymes involved in the degradation of fructose 2,6-bisphosphate in yeast (1988), Eur. J. Biochem., 171, 599-608.
[Walker 1987a] Walker, G.H.; Huber, S.C. ATP-dependent activation of a new form of spinach leaf 6-phosphofructo-2-kinase/fructose 2,6-bisphosphatase (1987), Arch. Biochem. Biophys., 258, 58-64.
[Kretschmer 1987] Kretschmer, M.; Schellenberger, W.; Otto, A.; Kessler, R.; Hofmann, E. Fructose-2,6-bisphosphatase and 6-phosphofructo-2-kinase are separable in yeast (1987), Biochem. J., 246, 755-759.
[Loiseau 1987] Loiseau, A.M.; Rider, M.H.; Hue, L. Purification and properties of 6-phosphofructo-2-kinase and fructose-2,6-bisphosphatase from rat hepatoma cells (1987), Biochem. Soc. Trans., 15, 384-385.
[El-Maghrabi 1986] El-Maghrabi, M.R.; Correia, J.J.; Heil, P.J.; Pate, T.M.; Cobb, C.E.; Pilkis, S.J. Tissue distribution, immunoreactivity, and physical properties of 6-phosphofructo-2-kinase/fructose-2,6-bisphosphatase (1986), Proc. Natl. Acad. Sci. USA, 83, 5005-5009.
[Van Schaftingen 1986] Van Schaftingen, E.; Hers, H.G. Purification and properties of phosphofructokinase 2/fructose 2,6-bisphosphatase from chicken liver and from pigeon muscle (1986), Eur. J. Biochem., 159, 359-365.
[Draborg 1999] Draborg, H.; Villadsen, D.; Nielsen, T.H. Cloning, characterization and expression of a bifunctional fructose-6-phosphate, 2-kinase/fructose-2,6-bisphosphatase from potato (1999), Plant Mol. Biol., 39, 709-720.
[Sakurai 1996] Sakurai, T.; Johnson, J.H.; Uyeda, K. Islet fructose 6-phosphate, 2-kinase: fructose 2,6-bisphosphatase: isozymic form, expression, and characterization (1996), Biochem. Biophys. Res. Commun., 218, 159-163.
[Sakata 1991] Sakata, J.; Uyeda, K. Characterization of two isozymic forms of heart fructose 6-phosphate, 2-kinase:fructose 2,6-bisphosphatase (1991), Biochem. Biophys. Res. Commun., 180, 470-474.
[Pyko 1993] Pyko, M.; Rider, M.H.; Hue, L.; Wegener, G. 6-Phosphofructo-2-kinase/fructose-2,6-bisphosphatase from frog skeletal muscle: purification, kinetics and immunological properties (1993), J. Comp. Physiol. B, 163, 89-98.
[Van Schaftingen 1981a] Van Schaftingen, E.; Hers, H.G. Phosphofructokinase 2: the enzyme that forms fructose 2,6-bisphosphate from fructose 6-phosphate and ATP (1981), Biochem. Biophys. Res. Commun., 101, 1078-1084.
[El-Maghrabi 1981] El-Maghrabi, M.R.; Claus, T.H.; Pilkis, J.; Pilkis, S.J. Partial purification of a rat liver enzyme that catalyzes the formation of fructose 2,6-bisphosphate (1981), Biochem. Biophys. Res. Commun., 101, 1071-1077.
[El-Maghrabi 1982] El-Maghrabi, M.R.; Fox, E.; Pilkis, J.; Pilkis, S.J. Cyclic AMP-dependent phosphorylation of rat liver 6-phosphofructo 2-kinase, fructose 2,6-bisphosphatase (1982), Biochem. Biophys. Res. Commun., 106, 794-802.
[Sakakibara 1984] Sakakibara, R.; Kitajima, S.; Uyeda, K. Differences in kinetic properties of phospho and dephospho forms of fructose-6-phosphate, 2-kinase and fructose 2,6-bisphosphatase (1984), J. Biol. Chem., 259, 41-46.
[Pilkis 1984] Pilkis, S.J.; Regen, D.M.; Stewart, H.B.; Pilkis, J.; Pate, T.M.; El-Maghrabi, M.R. Evidence for two catalytic sites on 6-phosphofructo-2-kinase/fructose 2,6-bisphosphatase. Dynamics of substrate exchange and phosphoryl enzyme formation (1984), J. Biol. Chem., 259, 949-958.
[Kitajima 1984] Kitajima, S.; Sakakibara, R.; Uyeda, K. Kinetic studies of fructose 6-phosphate,2-kinase and fructose 2,6-bisphosphatase (1984), J. Biol. Chem., 259, 6896-6903.
[Laloux 1985] Laloux, M.; Van Schaftingen, E.; Francois, J.; Hers, H.G. Phosphate dependency of phosphofructokinase 2 (1985), Eur. J. Biochem., 148, 155-159.
[Sakakibara 1985] Sakakibara, R.; Tanaka, T.; Uyeda, K.; Richards, E.G.; Thomas, H. Studies of the structure of fructose-6-phosphate 2-kinase:fructose-2,6-bisphosphatase (1985), Biochemistry, 24, 6818-6824.
[Kountz 1986] Kountz, P.D.; McCain, R.W.; El-Maghrabi, M.R.; Pilkis, S.J. Hepatic 6-phosphofructo-2-kinase/fructose-2,6-biphosphatase: phosphate dependence and effects of other oxyanions (1986), Arch. Biochem. Biophys., 251, 110-113.
[Lively 1988] Lively, M.O.; El-Maghrabi, M.R.; Pilkis, J.; D'Angelo, G.; Colosia, A.D.; Ciavola, J.A.; Fraser, B.A.; Pilkis, S.J. Complete amino acid sequence of rat liver 6-phosphofructo-2-kinase/fructose-2,6-bisphosphatase (1988), J. Biol. Chem., 263, 839-849.
[Martín-Sanz 1992] Martín-Sanz, P.; Cascales, M.; Boscá, L. Characterization of 6-phosphofructo-2-kinase from foetal-rat liver (1992), Biochem. J., 281, 457-463.
[Van Schaftingen 1981b] Van Schaftingen, E.; Davies, D.R.; Hers, H.G. Inactivation of phosphofructokinase 2 by cyclic AMP - dependent protein kinase (1981), Biochem. Biophys. Res. Commun., 103, 362-368.
[Kitamura 1989] Kitamura, K.; Uyeda, K.; Kangawa, K.; Matsuo, H. Purification and characterization of rat skeletal muscle fructose-6-phosphate,2-kinase:fructose-2,6-bisphosphatase (1989), J. Biol. Chem., 264, 9799-9806.
[Pilkis 1985] Pilkis, S.J.; Pilkis, J.; El-Maghrabi, M.R.; Claus, T.H. The sugar phosphate specificity of rat hepatic 6-phosphofructo-2-kinase/fructose-2,6-bisphosphatase (1985), J. Biol. Chem., 260, 7551-7556.
[Rider 1985] Rider, M.H.; Foret, D.; Hue, L. Comparison of purified bovine heart and rat liver 6-phosphofructo-2-kinase. Evidence for distinct isoenzymes (1985), Biochem. J., 231, 193-196.
[Sakata 1990] Sakata, J.; Uyeda, K. Bovine heart fructose-6-phosphate 2-kinase/fructose-2,6-bisphosphatase: complete amino acid sequence and localization of phosphorylation sites (1990), Proc. Natl. Acad. Sci. USA, 87, 4951-4955.
[Kountz 1985] Kountz, P.D.; El-Maghrabi, M.R.; Pilkis, S.J. Isolation and characterization of 6-phosphofructo-2-kinase/fructose-2,6-bisphosphatase from bovine liver (1985), Arch. Biochem. Biophys., 238, 531-543.
[Rider 1992] Rider, M.H.; Vandamme, J.; Lebeau, E.; Vertommen, D.; Vidal, H.; Rousseau, G.G.; Vanderkerkhove, J.; Hue, L. The two forms of bovine heart 6-phosphofructo-2-kinase/fructose-2,6-bisphosphatase result from alternative splicing (1992), Biochem. J., 285, 405-411.
[Kitamura 1988] Kitamura, K.; Uyeda, K. Purification and characterization of myocardial fructose-6-phosphate,2-kinase and fructose-2,6-bisphosphatase [published erratum appears in J Biol Chem 1989 Jan 25;264(3):1901] (1988), J. Biol. Chem., 263, 9027-9033.
[Ventura 1992] Ventura, F.; Rosa, J.L.; Ambrosio, S.; Pilkis, S.J.; Bartrons, R. Bovine brain 6-phosphofructo-2-kinase/fructose-2,6-bisphosphatase. Evidence for a neural-specific isozyme (1992), J. Biol. Chem., 267, 17939-17943.
[Lange 1993] Lange, A.J.; Li, L.; Vargas, A.M.; Pilkis, S.J. Expression of human liver 6-phosphofructo-2-kinase/fructose-2,6-bisphosphatase in Escherichia coli. Role of N-2 proline in degradation of the protein (1993), J. Biol. Chem., 268, 8078-8084.
[Rider 1987a] Rider, M.H. Regulation of fructose-2,6-bisphosphate synthesis and breakdown in heart and skeletal muscle (1987), Biochem. Soc. Trans., 15, 988-991.
[Li 1993] Li, L.; Lange, A.J.; Pilkis, S.J. Isolation of a cDNA for chicken liver 6-phosphofructo-2-kinase/fructose-2,6-bisphosphatase [published erratum appears in Biochem Biophys Res Commun 1999 Jun 16;259(3):711] (1993), Biochem. Biophys. Res. Commun., 190, 397-405.
[Rider 1989] Rider, M.H.; Hue, L. Inactivation of liver 6-phosphofructo-2-kinase/fructose-2,6-bisphosphatase by o-phthalaldehyde (1989), Biochem. J., 262, 97-102.
[García de Frutos 1994] García de Frutos, P.; Baanante, I.V. 6-Phosphofructo 2-kinase/fructose 2,6-bisphosphatase in liver of the teleost Sparus aurata (1994), Arch. Biochem. Biophys., 308, 461-468.
[Vásquez-Illanes 1992] Vásquez-Illanes, M.D.; Barcia, R.I.; Ibarguren, I.; Villamarin, J.; Ramos-Martinez, J.I. Regulation of fructose-2,6-bisphosphate content in mantle tissue of the sea mussel Mytilus galloprovincialis. I. purification and properties of 6-phosphofructo-2-kinase (1992), Mar. Biol., 112, 277-281.
[Bedri 1989] Bedri, A.; Kretschmer, M.; Schellenberger, W.; Hofmann, E. Kinetics of 6-phosphofructo-2-kinase from Saccharomyces cerevisiae: inhibition of the enzyme by ATP (1989), Biomed. Biochim. Acta, 48, 403-411.
[Larondelle 1986] Larondelle, Y.; Mertens, E.; Van Schaftingen, E.; Hers, H.G. Purification and properties of spinach leaf phosphofructokinase 2/fructose 2,6-bisphosphatase [published erratum appears in Eur J Biochem 1987 Feb 2;162(3):699] (1986), Eur. J. Biochem., 161, 351-357.
[Walker 1987b] Walker, G.H.; Huber, S.C. Spinach leaf 6-phosphofructo-2-kinase, isolation of a new enzyme form that undergoes ATP-dependent modification (1987), FEBS Lett., 213, 375-380.
[Harmsen 1992] Harmsen, H.J.M.; Kubicek-Pranz, E.M.; Röhr, M.; Visser, J.; Kubicek, C.P. Regulation of 6-phosphofructo-2-kinase from the citric-acid-accumulating fungus Aspergillus niger (1992), Appl. Microbiol. Biotechnol., 37, 784-788.
[Yamashoji 1984] Yamashoji, S.; Hess, B. Yeast 6-phosphpfructo-2-kinase (1984), FEBS Lett., 172, 51-54.
[Aragón 1987] Aragón, J.J.; Gómez, M.E.; Gancedo, C. Identification of two forms of 6-phosphofructo-2-kinase in yeast (1987), FEBS Lett., 226, 121-124.
[Rider 1987b] Rider, M.H.; Hue, L. Bifunctionality of muscle and heart 6-phosphofructo-2-kinase: skeletal muscle 6-phosphofructo-2-kinase catalyses fructose 2,6-bisphosphate hydrolysis whereas heart 6-phophofructo-2-kinase contains little fructose-2,6-bisphphophatase (1987), Biochem. Soc. Trans., 15, 379-380.
[Kurland 2000] Kurland, I.J.; Chapman, B.; El-Maghrabi, M.R. N- and C-termini modulate the effects of pH and phosphorylation on hepatic 6-phosphofructo-2-kinase/fructose-2,6-bisphosphatase (2000), Biochem. J., 347, 459-467.
[Hasemann 1996] Hasemann, C.A.; Istvan, E.S.; Uyeda, K.; Deisenhofer, J. The crystal structure of the bifunctional enzyme 6-phosphofructo-2-kinase/fructose-2,6-bisphosphatase reveals distinct domain homologies (1996), Structure, 4, 1017-1029.
[Watanabe 1996] Watanabe, F.; Jameson, D.M.; Uyeda, K. Enzymic and fluorescence studies of four single-tryptophan mutants of rat testis fructose 6-phosphate, 2-kinase:fructose 2,6-bisphosphatase (1996), Protein Sci., 5, 904-913.
[Mizuguchi 1997] Mizuguchi, H.; Cook, P.F.; Hasemann, C.A.; Uyeda, K. Chemical mechanism of the fructose-6-phosphate,2-kinase reaction from the pH dependence of kinetic parameters of site-directed mutants of active site basic residues (1997), Biochemistry, 36, 8775-8784.
[Tominaga 1997] Tominaga, N.; Tsujikawa, T.; Minami, Y.; Wu, R.F.; Watanabe, F.; Sakakibara, R.; Uyeda, K. Effect of replacement of the amino and the carboxyl termini of rat testis fructose 6-phosphate, 2-kinase:fructose 2,6-bisphosphatase with those of the liver and heart isozymes (1997), Arch. Biochem. Biophys., 347, 275-281.
[Yuen 1999] Yuen, M.H.; Wang, X.L.; Mizuguchi, H.; Uyeda, K.; Hasemann, C.A. A switch in the kinase domain of rat testis 6-phosphofructo-2-kinase/fructose-2,6-bisphosphatase (1999), Biochemistry, 38, 12333-12342.
[Lee 2003] Lee, Y.H.; Li, Y.; Uyeda, K.; Hasemann, C.A. Tissue-specific structure/function differentiation of the liver isoform of 6-phosphofructo-2-kinase/fructose-2,6-bisphosphatase (2003), J. Biol. Chem., 278, 523-530.
[Sakakibara 1999] Sakakibara, R.; Okudaira, T.; Fujiwara, K.; Kato, M.; Hirata, T.; Yamanaka, S.; Naito, M.; Fukasawa, M. Tissue distribution of placenta-type 6-phosphofructo-2-kinase/fructose-2,6-bisphosphatase (1999), Biochem. Biophys. Res. Commun., 257, 177-181.
[Harada 1997] Harada, Y.; Tominaga, N.; Watanabe, M.; Shimokawa, R.; Ishiguro, M.; Sakakibara, R. Inhibition of fructose-6-phosphate,2-kinase by N-bromoacetylethanolamine phosphate in vitro and in vivo (1997), J. Biochem., 121, 724-730.
[Villadsen 2001] Villadsen, D.; Nielsen, T.H. N-terminal truncation affects the kinetics and structure of fructose-6-phosphate 2-kinase/fructose-2,6-bisphosphatase from Arabidopsis thaliana (2001), Biochem. J., 359, 591-597.
[Zhu 2001] Zhu, Z.; Ling, S.; Yang, Q.H.; Li, L. Involvement of the chicken liver 6-phosphofructo-2-kinase/fructose-2,6-bisphosphatase sequence His444-Arg-Glu-Arg in modulation of the bisphosphatase activity by its kinase domain (2001), Biochem. J., 357, 513-520.
[Garcia de Frutos 1995] Garcia de Frutos, P.; Baanante, I.V. The muscle isoform of 6-phosphofructo 2-kinase/fructose 2,6-bisphosphatase of the teleost Sparus aurata: relationship with the liver isoform (1995), Arch. Biochem. Biophys., 321, 297-302.
[Bruni 1999] Bruni, P.; Vandoolaeghe, P.; Rousseau, G.G.; Hue, L.; Rider, M.H. Expression and regulation of 6-phosphofructo-2-kinase/fructose-2,6-bisphosphatase isozymes in white adipose tissue (1999), Eur. J. Biochem., 259, 756-761.
[Bertrand 1999] Bertrand, L.; Alessi, D.R.; Deprez, J.; Deak, M.; Viaene, E.; Rider, M.H.; Hue, L. Heart 6-phosphofructo-2-kinase activation by insulin results from Ser-466 and Ser-483 phosphorylation and requires 3-phosphoinositide-dependent kinase-1, but not protein kinase B (1999), J. Biol. Chem., 274, 30927-30933.
[Goldstein 2002] Goldstein, B.N.; Maevsky, A.A. Critical switch of the metabolic fluxes by phosphofructo-2-kinase:fructose-2,6-bisphosphatase. A kinetic model (2002), FEBS Lett., 532, 295-299.
[Markham 2002] Markham, J.E.; Kruger, N.J. Kinetic properties of bifunctional 6-phosphofructo-2-kinase/fructose-2,6-bisphosphatase from spinach leaves (2002), Eur. J. Biochem., 269, 1267-1277.
[Manes 2005] Manes, N.P.; El-Maghrabi, M.R. The kinase activity of human brain 6-phosphofructo-2-kinase/fructose-2,6-bisphosphatase is regulated via inhibition by phosphoenolpyruvate (2005), Arch. Biochem. Biophys., 438, 125-136.
[Baez 2003] Baez, M.; Rodriguez, P.H.; Babul, J.; Guixe, V. Structural and functional roles of Cys-238 and Cys-295 in Escherichia coli phosphofructokinase-2 (2003), Biochem. J., 376, 277-283.
[Payne 2005] Payne, V.A.; Arden, C.; Wu, C.; Lange, A.J.; Agius, L. Dual role of phosphofructokinase-2/fructose bisphosphatase-2 in regulating the compartmentation and expression of glucokinase in hepatocytes (2005), Diabetes, 54, 1949-1957.
[Chevalier 2005] Chevalier, N.; Bertrand, L.; Rider, M.H.; Opperdoes, F.R.; Rigden, D.J.; Michels, P.A. 6-Phosphofructo-2-kinase and fructose-2,6-bisphosphatase in Trypanosomatidae. Molecular characterization, database searches, modelling studies and evolutionary analysis (2005), FEBS J., 272, 3542-3560.
[Caniuguir 2005] Caniuguir, A.; Cabrera, R.; Baez, M.; Vasquez, C.C.; Babul, J.; Guixe, V. Role of Cys-295 on subunit interactions and allosteric regulation of phosphofructokinase-2 from Escherichia coli (2005), FEBS Lett., 579, 2313-2318.
[Parducci 2006] Parducci, R.E.; Cabrera, R.; Baez, M.; Guixe, V. Evidence for a catalytic Mg2+ ion and effect of phosphate on the activity of Escherichia coli phosphofructokinase-2: regulatory properties of a ribokinase (2006), Biochemistry, 45, 9291-9299.
[Kim 2007] Kim, S.G.; Cavalier, M.; El-Magrabi, M.R.; Lee, Y.M. A direct substratesubstrate interaction found in the kinase domain of the bifunctional enzyme, 6-phosphofructo-2-kinase/fructose-2,6-bisphosphatase (2007), J. Biol. Chem., 370, 14-26.
[Wang 2008] Wang, Q.; Donthi, R.V.; Wang, J.; Lange, A.J.; Watson, L.J.; Jones, S.P.; Epstein, P.N. Cardiac phosphatase-deficient 6-phosphofructo-2-kinase/fructose-2,6-bisphosphatase increases glycolysis, hypertrophy, and myocyte resistance to hypoxia (2008), Am. J. Physiol. Heart Circ. Physiol., 294, H2889-H2897.
[Baez 2008] Baez, M.; Merino, F.; Astorga, G.; Babul, J. Uncoupling the MgATP-induced inhibition and aggregation of Escherichia coli phosphofructokinase-2 by C-terminal mutations (2008), FEBS Lett., 582, 1907-1912.
[Cabrera 2008] Cabrera, R.; Ambrosio, A.L.; Garratt, R.C.; Guixe, V.; Babul, J. Crystallographic Structure of Phosphofructokinase-2 from Escherichia coli in Complex with Two ATP Molecules. Implications for Substrate Inhibition (2008), J. Mol. Biol., 383, 588-602.
[Clem 2008] Clem, B.; Telang, S.; Clem, A.; Yalcin, A.; Meier, J.; Simmons, A.; Rasku, M.A.; Arumugam, S.; Dean, W.L.; Eaton, J.; Lane, A.; Trent, J.O.; Chesney, J. Small-molecule inhibition of 6-phosphofructo-2-kinase activity suppresses glycolytic flux and tumor growth (2008), Mol. Cancer Ther., 7, 110-120.
[Brooke 2014] Brooke, D.G.; van Dam, E.M.; Watts, C.K.; Khoury, A.; Dziadek, M.A.; Brooks, H.; Graham, L.J.; Flanagan, J.U.; Denny, W.A. Targeting the Warburg Effect in cancer; relationships for 2-arylpyridazinones as inhibitors of the key glycolytic enzyme 6-phosphofructo-2-kinase/2,6-bisphosphatase 3 (PFKFB3) (2014), Bioorg. Med. Chem., 22, 1029-1039.
[Pegoraro 2013] Pegoraro, C.; Maczkowiak, F.; Monsoro-Burq, A.H. Pfkfb (6-phosphofructo-2-kinase/fructose-2,6-bisphosphatase) isoforms display a tissue-specific and dynamic expression during Xenopus laevis development (2013), Gene Expr. Patterns, 13, 203-211.
[Novellasdemunt 2013] Novellasdemunt, L.; Tato, I.; Navarro-Sabate, A.; Ruiz-Meana, M.; Mendez-Lucas, A.; Perales, J.C.; Garcia-Dorado, D.; Ventura, F.; Bartrons, R.; Rosa, J.L. Akt-dependent activation of the heart 6-phosphofructo-2-kinase/fructose-2,6-bisphosphatase (PFKFB2) isoenzyme by amino acids (2013), J. Biol. Chem., 288, 10640-10651.
[Chesney 2014] Chesney, J.; Clark, J.; Klarer, A.C.; Imbert-Fernandez, Y.; Lane, A.N.; Telang, S. Fructose-2,6-bisphosphate synthesis by 6-phosphofructo-2-kinase/fructose-2,6-bisphosphatase 4 (PFKFB4) is required for the glycolytic response to hypoxia and tumor growth (2014), Oncotarget, 5, 6670-6686.
[Cullen 2014] Cullen, K.S.; Al-Oanzi, Z.H.; OHarte, F.P.; Agius, L.; Arden, C. Glucagon induces translocation of glucokinase from the cytoplasm to the nucleus of hepatocytes by transfer between 6-phosphofructo 2-kinase/fructose 2,6-bisphosphatase-2 and the glucokinase regulatory protein (2014), Biochim. Biophys. Acta, 1843, 1123-1134.
[Ros 2013] Ros, S.; Schulze, A. Balancing glycolytic flux: the role of 6-phosphofructo-2-kinase/fructose 2,6-bisphosphatases in cancer metabolism (2013), Cancer Metab., 1, 8.
[Klarer 2014] Klarer, A.C.; ONeal, J.; Imbert-Fernandez, Y.; Clem, A.; Ellis, S.R.; Clark, J.; Clem, B.; Chesney, J.; Telang, S. Inhibition of 6-phosphofructo-2-kinase (PFKFB3) induces autophagy as a survival mechanism (2014), Cancer Metab., 2, 2.
[Yalcin 2014] Yalcin, A.; Clem, B.F.; Imbert-Fernandez, Y.; Ozcan, S.C.; Peker, S.; ONeal, J.; Klarer, A.C.; Clem, A.L.; Telang, S.; Chesney, J. 6-Phosphofructo-2-kinase (PFKFB3) promotes cell cycle progression and suppresses apoptosis via Cdk1-mediated phosphorylation of p27 (2014), Cell Death Dis., 5, e1337.
[Li 2013] Li, H.; Guo, X.; Xu, H.; Woo, S.; Halim, V.; Morgan, C.; Wu, C. A role for inducible 6-phosphofructo-2-kinase in the control of neuronal glycolysis (2013), J. Nutr. Biochem., 24, 1153-1158.
[Clem 2013] Clem, B.F.; ONeal, J.; Tapolsky, G.; Clem, A.L.; Imbert-Fernandez, Y.; Kerr, D.A.; Klarer, A.C.; Redman, R.; Miller, D.M.; Trent, J.O.; Telang, S.; Chesney, J. Targeting 6-phosphofructo-2-kinase (PFKFB3) as a therapeutic strategy against cancer (2013), Mol. Cancer Ther., 12, 1461-1470.
[Mehrotra 2013] Mehrotra, A.; Trigun, S.K. Moderate grade hyperammonemia activates lactate dehydrogenase-4 and 6-phosphofructo-2-kinase to support increased lactate turnover in the brain slices (2013), Mol. Cell. Biochem., 381, 157-161.
[Strohecker 2015] Strohecker, A.M.; Joshi, S.; Possemato, R.; Abraham, R.T.; Sabatini, D.M.; White, E. Identification of 6-phosphofructo-2-kinase/fructose-2,6-bisphosphatase as a novel autophagy regulator by high content shRNA screening (2015), Oncogene, 34, 5662-5676.
[Wang 2013] Wang, J.; Xu, J.; Wang, Q.; Brainard, R.E.; Watson, L.J.; Jones, S.P.; Epstein, P.N. Reduced cardiac fructose 2,6 bisphosphate increases hypertrophy and decreases glycolysis following aortic constriction (2013), PLoS ONE, 8, e53951.
[Minchenko 2013] Minchenko, D.; Lypova, N.; Harmash, Y.; Kulinich, A.; Marunych, R.; Karbovskyi, L.; Minchenko, O. Expression of genes encoded 6-phosphofructo-2-kinase/fructose-2,6-bisphosphatase and 6-phosphofructo-1-kinase in U87 glioma cells with ERN1 loss of function: hypoxic regulation (2013), Res. J. Pharm. Biol. Chem. Sci., 4, 28-42.
[Lea 2016] Lea, M.A.; Guzman, Y.; Desbordes, C. Inhibition of growth by combined treatment with inhibitors of lactate dehydrogenase and either phenformin or inhibitors of 6-phosphofructo-2-kinase/fructose-2,6-bisphosphatase 3 (2016), Anticancer Res., 36, 1479-1488 .
[Emini Veseli 2020] Emini Veseli, B.; Perrotta, P.; Van Wielendaele, P.; Lambeir, A.M.; Abdali, A.; Bellosta, S.; Monaco, G.; Bultynck, G.; Martinet, W.; De Meyer, G.R.Y. Small molecule 3PO inhibits glycolysis but does not bind to 6-phosphofructo-2-kinase/fructose-2,6-bisphosphatase-3 (PFKFB3) (2020), FEBS Lett., 594, 3067-3075 .
[Yi 2019] Yi, M.; Ban, Y.; Tan, Y.; Xiong, W.; Li, G.; Xiang, B. 6-Phosphofructo-2-kinase/fructose-2,6-biphosphatase 3 and 4 A pair of valves for fine-tuning of glucose metabolism in human cancer (2019), Mol. Metab., 20, 1-13 .